methyl-CpG-binding domain protein 2
KEGG ortholog K11590
Symbol: MBD2

Pathways
* ATP-dependent chromatin remodeling (map03082)

Functional classification
* KEGG Orthology (KO) > Brite Hierarchies > Protein families: genetic information processing > Chromosome and associated proteins
* Chromosome and associated proteins > Eukaryotic type > Heterochromatin formation proteins > MBPs (metylated DNA binding proteins)

Genes in model organisms
* Homo sapiens (human): MBD2
* Mus musculus (house mouse): Mbd2
* Drosophila melanogaster (fruit fly): MBD-like
* Caenorhabditis elegans (nematode): mbd-2
* Rattus norvegicus (rat): Mbd2
* Danio rerio (zebrafish): mbd2

References
* Bogdanovic O and Veenstra GJ. DNA methylation and methyl-CpG binding proteins: developmental requirements and function. Chromosoma 118:549-65 (2009) doi:10.1007/s00412-009-0221-9
* Tatematsu KI et al. MBD2-MBD3 complex binds to hemi-methylated DNA and forms a complex containing DNMT1 at the replication foci in late S phase. Genes Cells 5:677-88 (2000) doi:10.1046/j.1365-2443.2000.00359.x
